OR2T11 (olfactory receptor, family 2, subfamily T, member 11)
Signalling relations curated in SPIKE. Organism: Homo sapiens.

Member of: Olfactory receptors-F2 (family)